Relations of Homo sapiens MRPL17 in Comparative Toxicogenomics Database, through Pathway Commons
Gene-to-gene relations here were derived automatically, often by joining two papers through a shared chemical. They need not mean that one gene acts on the other.

MRPL17 has its expression controlled by PIK3CA [PMID 20453058].
MRPL17 has its state changed by AQP7 [PMID 11972053, 32406909]; AQP9 [PMID 11972053, 19341753, 32406909]; AS3MT [PMID 28537708, 32406909]; CTSL [PMID 23968587, 32406909]; GSTO1 [PMID 16930657, 32406909]; PNP [PMID 12928150, 19248796, 32406909]; SLCO1B1 [PMID 16479312, 32406909].
MRPL17 is affected by 2,3,7,8-tetrachlorodibenzodioxine [PMID 21570461, 22574217, 24680724]; Arsenic Trioxide [PMID 25419056]; Delta(9)-tetrahydrocannabinol [PMID 29691375]; Resveratrol [PMID 23557933]; arsenite(3-) [PMID 32406909]; benzo[a]pyrene diol epoxide I [PMID 20382639]; cobalt dichloride [PMID 19320972, 19376846]; copper(II) sulfate [PMID 19549813]; cyclosporin A [PMID 25562108]; disodium selenite [PMID 18175754]; ivermectin [PMID 32959892]; lipopolysaccharide [PMID 31059760]; paracetamol [PMID 31059760]; ribonucleotide; sodium arsenite [PMID 25879800, 29361514, 30562058, 34032870]; sunitinib [PMID 31533062]; urethane [PMID 28818685].
MRPL17 is in a complex with G3BP1.